nicotinate riboside salvage pathway I
Organism: Saccharomyces cerevisiae S288C
Type: Gene Ontology causal activity model
Gene products: NRK1

Activities:
1. ribosylnicotinamide kinase activity, enabled by NRK1 [GO_REF:0000123, PMID 15137942]
   ATP(4-) + D-ribosylnicotinate => hydron + ADP(3-) + nicotinate D-ribonucleotide(2-) [GO_REF:0000123]
   occurs in: cytosol [GO_REF:0000123]
   part of: NAD+ biosynthetic process via the salvage pathway [GO_REF:0000123, PMID 15137942]